Propoxyphene Action Pathway
Source: PathBank, through Pathway Commons. Organism: Homo sapiens.
Genes (36): ABCC8, ALG10B, ATP1A1, ATP1A2, ATP1A3, ATP1A4, ATP1B1, ATP1B2, ATP1B3, CACNA1A, CACNA1C, CACNA1G, CACNA1H, CACNA2D2, CACNB1, CHRNA4, CHRNB2, FXYD2, GRIN1, GRIN2A, GRIN3A, KCND2, KCNE2, KCNH2, KCNIP2, KCNQ2, KCNQ3, KCNQ4, KCNQ5, ORAI1, SCN10A, SCN1B, SCN5A, SNTA1, SNTB1, SNTB2
Small molecules (3): calcium(2+); potassium(1+); sodium(1+)
These relations were computed from reaction records, so a cited paper may support only one of the underlying steps.

Binary relations derived from the pathway's reactions:
Each of ABCC8, KCND2, KCNE2, KCNH2, KCNIP2 catalyses a step that precedes the step catalysed by ATP1A1, ATP1A2, ATP1A3, ATP1A4, ATP1B1, ATP1B2, ATP1B3, FXYD2 [PMID 2430951, 2477373, 2559024, 2838329, 8798450, 8918259 and 64 more].
ALG10B catalyses a step that precedes the step catalysed by ATP1A1, ATP1A2, ATP1A3, ATP1A4, ATP1B1, ATP1B2, ATP1B3, FXYD2.
Each of ATP1A1, ATP1A2, ATP1A3, ATP1A4, ATP1B1, ATP1B2, ATP1B3, FXYD2 catalyses a step that precedes the step catalysed by CHRNA4, CHRNB2, SCN10A, SCN1B, SCN5A [PMID 1309946, 1325650, 2430951, 2477373, 2559024, 2838329 and 51 more]; SNTA1, SNTB1, SNTB2.
Each of CHRNA4, CHRNB2 catalyses a step that precedes the step catalysed by ATP1A1, ATP1A2, ATP1A3, ATP1A4, ATP1B1, ATP1B2, ATP1B3, FXYD2 [PMID 1309946, 1325650, 2430951, 2477373, 2559024, 2838329 and 51 more].
Each of ABCC8, KCND2, KCNE2, KCNH2, KCNIP2 controls transport of the chemical potassium(1+) [PMID 9023774, 9230439, 9452476, 9831708, 10025409, 10219239 and 51 more].
ALG10B controls transport of the chemical potassium(1+).
Each of CACNA1A, CACNB1, GRIN1, GRIN2A, ORAI1 controls transport of the chemical calcium(2+) [PMID 1309948, 2457808, 2844759, 5961668, 6218823, 8107964 and 49 more].
Each of CACNA1C, CACNA2D2 controls transport of the chemical calcium(2+) [PMID 1309948, 2457808, 2844759, 5961668, 6218823, 7641683 and 63 more].
Each of CACNA1G, CACNA1H, GRIN3A, KCNQ2, KCNQ3, KCNQ4, KCNQ5 controls transport of the chemical calcium(2+).
Each of CHRNA4, CHRNB2 controls transport of the chemical sodium(1+) [PMID 1309946, 1325650, 7720699, 8626462, 8987816, 9037075 and 38 more]; potassium(1+); calcium(2+) [PMID 1309948, 2457808, 2844759, 5961668, 6218823, 8107964 and 49 more].
Each of SCN10A, SCN1B, SCN5A controls transport of the chemical sodium(1+) [PMID 1309946, 1325650, 7720699, 8626462, 8987816, 9037075 and 38 more].
Each of SNTA1, SNTB1, SNTB2 controls transport of the chemical sodium(1+).
Found in complexes with one another: ATP1A1, ATP1A2, ATP1A3, ATP1A4, ATP1B1, ATP1B2, ATP1B3, FXYD2 [PMID 14681455, 18075585, 19542013, 21228272, 25772291, 35803952 and 1 more].
Found in complexes with one another: CACNA1A, CACNA2D2, CACNB1.
Found in complexes with one another: GRIN1, GRIN2A, GRIN3A [PMID 14681455, 18184566, 19793963, 22246434, 24386575, 25556790 and 1 more].
Found in complexes with one another: CHRNA4, CHRNB2 [PMID 12202488].
Found in complexes with one another: KCND2, KCNIP2 [PMID 11747815, 14681455].
Found in complexes with one another: SCN10A, SCN1B.